Curated chemical-gene interactions, Comparative Toxicogenomics Database
Organism: Mesocricetus auratus

Interactions in context:
- the compound inhibits the reaction [CACNA1D protein results in increased transport of Barium] (PMID 11435619)

Compound: Isradipine (MeSH D017275)
